3,6-dichloropyridine-2,5-diol (cpd46522) in ModelSEED biochemistry

formula C5H2Cl2NO2, charge -1, mass 179.99; SMILES O=c1[n-]c(Cl)c(O)cc1Cl; InChIKey ZSYPGLMWQVDOQJ-UHFFFAOYSA-M

Synonyms: 3,6-dichloro-2,5-pyridinol

MetaCyc CPD-22341

Consumed in:
- FAD + H+ + 3,6-dichloropyridine-2,5-diol <=> FADH2 + 3,6-dichloropyridine-2,5-dione (rxn57142)
- O2 + FADH2 + 3,6-dichloropyridine-2,5-diol => H2O + FAD + H+ + Cl- + 3-chloro-6-hydroxypyridine-2,5-dione (rxn58989)